Automatic matches of the figure's words to Homo sapiens gene names (unchecked): PRKCG, GRM4, GRM2, GAD1, GAD2

Caption: Pathway analysis of transcripts (p < 0.05) involved in cell signaling.
Paper: Tracheal Occlusion Conditioning in Conscious Rats Modulates Gene Expression Profile of Medial Thalamus. Vipa Bernhardt, et al. Front Physiol. 2011;2:24. PMC3107442, F5
Pathway figure: Transcripts (p < 0.05) involved in cell signaling
